A compound

## Properties
* Formula: C12H20O3
* Exact mass: 212.1412
* Mol weight: 212.28

## Reactions
* 12-Oxo-9(Z)-dodecenoic acid <=> this compound (R07872, EC 5.3.3.-)

## Pathways
* alpha-Linolenic acid metabolism (map00592)
* Biosynthesis of secondary metabolites (map01110)

## Classification
* Lipids > FA  Fatty acyls > FA01 Fatty Acids and Conjugates > FA0106 Oxo fatty acids

Name of this compound: Traumatin
KEGG compound C16309
Also called: (10E)-12-Oxododecenoic acid

## Cross-references
* CAS: 65410-38-0
* PubChem: 47205617
* ChEBI: 19144
* LIPIDMAPS: LMFA01060093
* NIKKAJI: J1.414.065D
